Reaction: (9Z)-octadecenoate + a hydroperoxy polyunsaturated fatty acid = (9S,10R)-epoxy-octadecanoate + Alcohol
Not balanced or not checked.
Compounds:
- (9Z)-octadecenoate (MNXM1364393; chebi:30823), C18H33O2, charge -1, SMILES CCCCCCCC/C=C\CCCCCCCC(=O)[O-]
- a hydroperoxy polyunsaturated fatty acid (MNXM16642; chebi:134019), CHO4*, charge -1, SMILES O=C([O-])[*]OO
- (9S,10R)-epoxy-octadecanoate (MNXM1369149; chebi:137461), C18H33O3, charge -1, SMILES CCCCCCCC[C@H]1O[C@H]1CCCCCCCC(=O)[O-]
- Alcohol (MNXM730847; seedM:cpd00057), HO*, charge 0, SMILES [*]O[H]

The same reaction in each source database:
- ModelSEED: Oleate + Lipid hydroperoxide = Alcohol + cis-9,10-Epoxystearic acid

Names: oleate:lipid-hydroperoxide oxidoreductase (9,10-epoxidising); R09462; plant seed peroxygenase
EC numbers: 1.11.2.3 (plant seed peroxygenase)
Source identifiers: ModelSEED rxn16302
MetaNetX MNXR173707
